17-alpha-Hydroxyprogesterone
organism not stated, Comparative Toxicogenomics Database, MeSH D019326

Effects on cell and tissue processes:
- [[abiraterone results in decreased activity of CYP17A1 protein] which results in increased negative regulation of oxidoreductase activity] which results in decreased chemical synthesis of 17-alpha-Hydroxyprogesterone, in Cell-Free System (PMID 31330226)
- [[Clotrimazole results in decreased activity of CYP17A1 protein] which results in increased negative regulation of oxidoreductase activity] which results in decreased chemical synthesis of 17-alpha-Hydroxyprogesterone, in Cell-Free System (PMID 31330226)
- [[Fluconazole results in decreased activity of CYP17A1 protein] which results in increased negative regulation of oxidoreductase activity] which results in decreased chemical synthesis of 17-alpha-Hydroxyprogesterone, in Cell-Free System (PMID 31330226)
- [[Ketoconazole results in decreased activity of CYP17A1 protein] which results in increased negative regulation of oxidoreductase activity] which results in decreased chemical synthesis of 17-alpha-Hydroxyprogesterone, in Cell-Free System (PMID 31330226)
- [[Miconazole results in decreased activity of CYP17A1 protein] which results in increased negative regulation of oxidoreductase activity] which results in decreased chemical synthesis of 17-alpha-Hydroxyprogesterone, in Cell-Free System (PMID 31330226)
